EC 1.1.1.57: fructuronate reductase (BRENDA)
Reaction: D-mannonate + NAD+ = D-fructuronate + NADH + H+
Class: Oxidoreductases > Acting on the CH-OH group of donors > With NAD+ or NADP+ as acceptor
Synonyms: D-mannonate dehydrogenase, D-mannonate:NAD+ oxidoreductase, fructuronate reductase, mannonate oxidoreductase, mannonic dehydrogenase
BRENDA pathways: degradation of sugar acids
KEGG pathways: Pentose and glucuronate interconversions
MetaCyc pathways: D-fructuronate degradation; D-galacturonate degradation I

Protein in Escherichia coli: studied in [Hickman 1960, Portalier 1982]; K 12 [Portalier 1972a, Mandrand-Berthelot 1977, Portalier 1972b, Portalier 1972c]
Natural substrates and products in Escherichia coli: D-mannonate + NAD+ <=> D-fructuronate + NADH [Hickman 1960, Portalier 1982, Mandrand-Berthelot 1977, Portalier 1972b, Portalier 1972c]; D-mannonate + NAD+ <=> D-fructuronate + NADH (involved in hexuronate pathway) [Portalier 1972a]
Substrates and products in Escherichia coli: D-altronate + NAD+ <=> D-tagaturonate + NADH (approximately equal activity towards both fructuronate and tagaturonate in the forward reaction, and towards D-mannonate and D-altronate in the reverse reaction) [Hickman 1960]; D-altronate + NAD+ <=> D-tagaturonate + NADH (D-tagaturonate and D-altronate are 20% as active as D-fructuronate and D-mannonate) [Portalier 1982]; D-mannonate + NADP+ <=> D-fructuronate + NADPH (5% of activity compared with NAD+ as cofactor) [Portalier 1982]; D-mannonate + NAD+ <=> D-fructuronate + NADH [Portalier 1972a]; D-glucuronate + NADH -> L-gulonate + NAD+ [Mandrand-Berthelot 1977]; D-altronate + NAD+ -> D-tagaturonate + NADH [Portalier 1972c]
Cofactors in Escherichia coli: NAD+ [Hickman 1960]; NADH [Hickman 1960]; NADP+ (5% of activity wit NAD+) [Portalier 1982]
Activators (+) in Escherichia coli: 2-mercaptoethanol [Hickman 1960]; EDTA [Hickman 1960]
Inhibitors (-) in Escherichia coli: p-chloromercuribenzoate (complete inhibition at 0.03 mM) [Hickman 1960]; product inhibition with all products in forward and reverse reaction [Portalier 1982, Portalier 1972c]; ATP (competitive) [Mandrand-Berthelot 1977]; D-altronate (non-competitive) [Mandrand-Berthelot 1977]; D-mannonate (non-competitive) [Mandrand-Berthelot 1977]; L-gulonate (mixed non-competitive) [Mandrand-Berthelot 1977]; NAD+ (competitive) [Mandrand-Berthelot 1977]; ATP (non-competitive) [Portalier 1972b, Portalier 1972c]; D-altronate [Portalier 1972b]; tagaturonate (competitive, inhibitory on forward reaction) [Portalier 1972b, Portalier 1972c]; D-altronate (competitive at low concentrations; non-competitive) [Portalier 1972c]; p-chloromercuribenzoate (complete inhibition at 0.005 mM, non-competive, Ki: 0.0001 mM) [Portalier 1972c]
KM in Escherichia coli: 1 mM for D-fructuronate [Hickman 1960]; 0.5 mM for D-fructuronate [Portalier 1982, Portalier 1972c]; 0.78 mM for D-mannonate [Portalier 1982]; 1.7 mM for D-mannonate [Portalier 1972a]; 0.9 mM for D-tagaturonate [Portalier 1972c]; 1.8 mM for D-mannonate [Portalier 1972c]
Specific activity in Escherichia coli: 26 µmol/min/mg (crude extract) [Hickman 1960]; 770 µmol/min/mg (purified enzyme) [Hickman 1960]; 6 µmol/min/mg (crude extract) [Portalier 1982, Portalier 1972c]; 320 µmol/min/mg (purified enzyme) [Portalier 1982, Portalier 1972c]; 0.008 µmol/min/mg (crude extract) [Mandrand-Berthelot 1977]; 0.5 µmol/min/mg (purified enzyme) [Mandrand-Berthelot 1977]
pH optimum in Escherichia coli: 6 [Hickman 1960]; 6.3 (for NADH oxidation) [Portalier 1982, Portalier 1972b, Portalier 1972c]; 8.4 (for NAD reduction) [Portalier 1982, Portalier 1972b, Portalier 1972c]
pH stability in Escherichia coli: 6.5 (unstable at lower pH) [Hickman 1960]
Thermal stability in Escherichia coli: 53 °C (50% loss of activity within 10 min) [Portalier 1982]; 53 °C (loss of activity, NADH, NADPH, fructuronate, tagaturonate, NAD+, mannonate and altronate protect against inactivation) [Portalier 1972c]
Stability in Escherichia coli: rapid loss of activity upon dialysis and mild heating [Hickman 1960]; stabilized by 1 mM cysteine at pH 7 [Hickman 1960]; unstable on freezing and thawing [Hickman 1960]
Storage in Escherichia coli: 3°C, pH 7, 1 mM cysteine, stable for 1-2 weeks [Hickman 1960]; 4°C, 10 mM sodium phosphate buffer, pH 7, no loss of activity of the purified enzyme within 3 weeks [Portalier 1982]
Purification in Escherichia coli: partial [Mandrand-Berthelot 1977, Portalier 1972b]

References:
[Hickman 1960] Hickman, J.; Ashwell, G. Uronic acid metabolism in bacteria. II Purification and properties of D-altronic acid and D-mannonic acid dehydrogenase in Escherichia coli (1960), J. Biol. Chem., 235, 1566-1570.
[Portalier 1982] Portalier, R.; Stoeber, F. D-Mannonate and D-altronate-NAD dehydrogenases from Escherichia coli (1982), Methods Enzymol., 89, 210-218.
[Portalier 1972a] Portalier, R.C.; Stoeber, F.R. Colorimetric determinations of aldonate oxidoreductases of Escherichia coli K 12: applications (1972), Biochim. Biophys. Acta, 289, 19-27.
[Mandrand-Berthelot 1977] Mandrand-Berthelot, M.A.; Lagarde, A.E. Hit-and-run mechanism for D-glucuronate reduction catalyzed by D-mannonate:NAD oxidoreductase of Escherichia coli (1977), Biochim. Biophys. Acta, 483, 6-23.
[Portalier 1972b] Portalier, R.C. D-Mannonate: NAD-oxidoreductase from Escherichia coli K12. Kinetic studies of the enzymatic mechanism (1972), Eur. J. Biochem., 30, 220-233.
[Portalier 1972c] Portalier, R.C.; Stoeber, F.R. D-Mannonate: NAD oxidoreductase from Escherichia coli K12. Purification, properties and specificity (1972), Eur. J. Biochem., 26, 290-300.